The Synthetic Self-assembled 2-hydroxy-N1,N3-diarylisophthalamide (SSHI) Family (TC 1.D.174)
============================================================

Transporter Classification Database family. Class 1: Channels/Pores; subclass 1.D: Non-Ribosomally Synthesized Channels.

The Synthetic Self-assembled 2-Hydroxy-N1,N3-diarylIsophthalamide (SSHI) Family

The isophthalamide core has been used to develop small-molecule ion transporters. The isopthalamide core was modified by functionalizing position 2 with a hydroxyl group to give 2-hydroxy-N1,N3-diarylisophthalamide connected to two identical aromatic side arms to vary the lipophilicity for better permeation and pKa values of the amide NHs (Malla et al. 2021). It was expected that the intramolecular C=O⋅⋅⋅H−O, and C−O⋅⋅⋅H−N interactions would provide a preorganized geometry of individual monomers. The intermolecular π-π stacking interactions among aromatic rings and hydrogen bonding interactions among amide moieties should lead to the aggregation of individual monomers in the membrane to form an active channel. Recognition sites for cations can be provided by either C−F or C=O moieties via cation-dipole interactions. Such systems are selective for M+/Cl ion transport. Channel formation was supported by planar bilayer conductance studies, and molecular dynamics simulation studies supported the dimeric self-assembly of individual monomers and M+/Cl selective nature of the channel (Malla et al. 2021).

Zheng et al. 2019 unveiled a new design for anion-selective channels, the T-quartet (see figure below). The triazolium cation in 58H+ is well suited for anion binding, using synergistic H-bonding, electrostatic and anion–π interactions, and its alkyl chains can pack to shield those anion binding sites, while interacting favourably with the bilayer. The authors presented X-ray structures, complemented by solution NMR data, illustrating how anions template self-assembled channels from 4 molecules of 58H+ (Davis et al. 2020). Interestingly, these T-quartets bind pairs of anions, via hydrogen bonds and electrostatic interactions. Anion–π interactions between the anions and protonated triazoles in neighbouring T-quartets generate a discrete channel of 3–4 Å diameter, featuring a “π-slide” along which anions might flow along their concentration gradient.

Structure of triazolium ion 58·H+. X-ray crystal structure of a T-quartet made from an analogue of 58. Diagram showing synergistic co-transport of Cl by 58 and K+ by valinomycin in liposomes. Copyright 2019, Wiley.

The authors found evidence that this self-assembled system forms ion channels. Voltage-clamp experiments in planar bilayers showed that application of 58 supported conduction at voltages of ±100–200 mV.

The protonated triazoles were, by themselves, relatively sluggish transporters in EYPC liposomes. However, if the K+ carrier valinomycin was added along with 58, then anion transport was much enhanced. In the presence of valinomycin, 58 had its lowest EC50 value of 4.47% molar relative to lipid for transport of Br. The observed selectivity of Br > Cl > I > NO3 suggests that factors other than just ease of anion dehydration control anion transport mediated by 58. Further study of these T-quartet assemblies, by modifying the triazole ring and lipid chains, could well lead to improved anion-selective transporters. Importantly, Barboiu has now introduced an anion transporter analogous to the G-quartet, a motif used for building synthetic cation channels (Kaucher et al. 2006; Debnath et al. 2020).

tested 2-hydroxy-N1,N3-diarylisophthalamides as anion transporters (Fig. 40). Compound 59, with 3,5-trifluoromethyl chains, was the best transporter with EC50 = 0.48 μM. HPTS assays indicated that 59 facilitated co-transport of K+ and Cl, with Hill coefficient of n = 2, consistent with a dimer being the basic unit for self-assembly. Voltage-clamp experiments showed that 59 formed single channels of 100 ± 2 pS, indicating a channel with d = 5 Å. These experiments showed the channels had a permeability ratio of PCl/PK+ = 8.29.

Schematic for ion channel formed by stacks of dimers from 59 (Malla et al. 2020). Copyright 2020, Royal Society of Chemistry.